Factors (molecules and mechanisms) regulated by carotenoids, resulting in their anti-carcinogenic effects
A Review of the Biological Activities of Microalgal Carotenoids and Their Potential Use in Healthcare and Cosmetic Industries. Ramaraj Sathasivam, et al. Mar Drugs. 2018 Jan;16(1):26. PMC5793074, F3

Factors (molecules and mechanisms) regulated by carotenoids, resulting in their anti-carcinogenic effects. Carotenoids induce the activation of PI3K/Akt survival pathway, trigger the phosphorylation-dependent inactivation of Bax (Bcl-2 associated X), which leads to apoptosis by decrease in caspase activity. Carotenoids also maintain the mitochondrial integrity by regulating the p38 MAPK signaling pathway, which leads to a decrease in cytochrome c release and inhibits caspase-dependent apoptotic cell death. APAF-1—Apoptotic protease activating factor-1; BAX—Bcl-2 associated X; Bcl-2—B-cell lymphoma 2; Bcl-XL—B-cell lymphoma-extra-large; ERK—extracellular signal-reduced kinase; MEK—mitogen-activated protein kinase/extracellular signal-reduced kinase kinase; MOMP—mitochondrial outer membrane permeabilization; p38 MAPK—p38 mitogen-activated protein kinase; PI3K—phosphoinositide 3-kinase.

Possible Homo sapiens genes, matched automatically to the figure's text: APAF1, CASP3, CASP5, MAPK11, CASP9, CASP7, MAPK9, MAPK14, CASP6, BAX, CASP8, MAPK12, MAPK8, CASP1, CASP2, CASP12, MAPK3, MAPK10, MAPK13, CASP10, CASP4, CASP14, MAPK1
